Possible Homo sapiens genes, matched automatically to the figure's text: PDK1, PTEN, DEPTOR, EIF4E, CDK6, CDK4, IRS1

Caption: Dashed lines indicate a decreased interaction between two components or a diminished function. The effects of CDK4/6 inhibition are shown. Mainly, Rb phosphorylation and its translocation into cytoplasm are prevented.
Paper: Sequential or Concomitant Inhibition of Cyclin-Dependent Kinase 4/6 Before mTOR Pathway in Hormone-Positive HER2 Negative Breast Cancer: Biological Insights and Clinical Implications. Giulia Occhipinti, et al. Front Genet. 2020;11:349. PMC7174681, F2
Pathway figure: Dashed lines indicate a decreased interaction between two components or a diminished function
